Organism: Arabidopsis thaliana
Source: miRTarBase
Content: experimentally tested microRNA to target interactions; genes are those of the organism named

Weak evidence from Northern blot, qRT-PCR, PMID 19453503 (9):
GRF8 GRF9 GRF1 GRF2 GRF5 GRF7 GRF6 GRF4 GRF3

microRNA: ath-miR396a-5p
